L-tryptophan biosynthesis in Nitrosopumilus maritimus (strain SCM1)

Class: Amino-acid biosynthesis

Sub-pathway: L-tryptophan from chorismate
Step 2 of 5: Anthranilate phosphoribosyltransferase, gene trpD (Nmar_0913), UniProt A9A298, EC 2.4.2.18
  N-(5-phospho-beta-D-ribosyl)anthranilate + diphosphate = 5-phospho-alpha-D-ribose 1-diphosphate + anthranilate [RHEA:11768]
  Cofactors: Mg(2+)
  Function: Catalyzes the transfer of the phosphoribosyl group of 5-phosphorylribose-1-pyrophosphate (PRPP) to anthranilate to yield N-(5'-phosphoribosyl)-anthranilate (PRA).
  Evidence for the pathway: by sequence model
